FOXO3 (Homo sapiens): relations recorded in PhosphoSitePlus

FOXO3 has its phosphorylation controlled by AKT1 [PMID 10102273, 10358075, 10910908, 10995739, 11154281, 11875118 and 88 more]; CHUK [PMID 15084260, 23691078, 35966593]; IKBKB [PMID 15084260, 23691078, 35966593]; IKBKE [PMID 15084260, 23691078, 35966593]; MAPK1 [PMID 18204439, 19651622, 19690332, 20068231, 20071362, 20363803 and 18 more]; MAPK14 [PMID 18204439, 19651622, 19690332, 20068231, 20071362, 20363803 and 20 more]; MAPK3 [PMID 18204439, 19651622, 19690332, 20068231, 20071362, 20363803 and 18 more]; MAPK8 [PMID 23857333, 26470730, 27251275, 27669435]; PIM1 [PMID 10102273, 10910908, 10995739, 11154281, 11956329, 12506011 and 66 more]; PRKAA1 [PMID 17711846, 22137581, 22474372, 23186163, 23312004, 23749302 and 6 more]; PRKAA2 [PMID 17711846, 22137581, 22474372, 23186163, 23312004, 23749302 and 4 more]; SGK1 [PMID 10102273, 11154281, 26376801]; STK4 [PMID 16751106, 20028971, 20110348, 27251275].
FOXO3 has its state changed by AKT1 [PMID 10102273, 10358075, 10910908, 10995739, 11154281, 11875118 and 90 more].